Curated chemical-gene interactions, Comparative Toxicogenomics Database
Organism: Macaca mulatta

Interactions in context:
- the compound binds to and results in increased activity of GABRA1 protein (PMID 16378217)

Compound: Zolpidem (MeSH D000077334)
